Wnt signal transduction
The Regulation of Bone Metabolism and Disorders by Wnt Signaling. Kazuhiro Maeda, et al. Int J Mol Sci. 2019 Nov;20(22):5525. PMC6888566, F1

Wnt signal transduction. In the cytoplasm, β-catenin is phosphorylated by the complexes of GSK-3β, APC and Axin and is then rapidly degraded by the ubiquitin-proteasome system. The canonical pathway is activated by ligands, such as Wnt1 and Wnt3a, through their binding to FZD receptors and LRP5/6 complexes. Inhibition of GSK-3β induces accumulation of β-catenin in the cytoplasm. Accumulated β-catenin translocates into the nucleus and induces the expression of target genes with TCF/LEF1 and CBP. The non-canonical pathway is activated by ligands, such as Wnt5a, through their binding to FZD receptors or FZD/ Ror1/2 complexes. This binding activates the pathway without β-catenin. LRP5/6 has four BP domains (BP1 to BP4), with tertiary structures of proteins composed of β-sheets outside the cell. The BP domain is the region of Wnt ligand binding. The binding of DKK1 to the LRP5/6 receptors inhibits the canonical Wnt signaling pathway. DKK1 is known to bind to the BP1 and BP3 domains. DKK1 forms a complex with LRP5/6 and Kremen, which induces the internalization of the complex. The binding of Sclerostin to the LRP5/6 receptors also inhibits the canonical Wnt signaling pathway. Sclerostin is known to bind to the BP1 domain. The binding of Sclerostin to the LRP4 enhances its suppressive effects on the canonical Wnt signaling pathway. The sFRP family functions as a decoy receptor of Wnt, because it has the CRD that can bind Wnt ligand and inhibits both canonical and non-canonical Wnt signaling. ZNRF3 and RNF43 are target genes of the canonical Wnt signaling pathway and act as ubiquitin E3 ligases for FZD. Thus, Wnt-induced expression of ZNRF3 and RNF43 degrades FZD proteins to suppress Wnt signaling. RSPO family of secreted proteins forms a complex with the LGR, which amplifies Wnt signaling via ZNRF3/RNF43 degradation. Wnt: wingless-related MMTV integration site, GSK-3β: glycogen synthase kinase-3 β, APC: adenomatous polyposis coli, FZD: frizzled, LRP: low-density lipoprotein-related receptor, TCF; T-cell factor, LEF1: lymphocyte enhancer factor 1, CBP: CREB-binding protein, Ror1/2: receptor tyrosine kinase-like orphan receptor 1/2, BP domains: β-propeller domains, DKK: dickkopf, sFRP: secreted frizzled-related protein, CRD: cysteine-rich domain, ZNRF3: zinc and ring finger 3, RNF43: ring finger 43, RSPO: roof-plate specific spondin, LGR: leucine-rich repeat-containing G protein-coupled receptor.

Text mining of the figure suggests these Homo sapiens genes: LRP6, LRP5, RNF43, ZNRF3, LRP4, LGR5, GSK3B, RHOA, APC, CTNNB1
Text mining of the figure suggests these Mus musculus genes: Lrp6, Lrp5, Wnt1, Rnf43, Znrf3, Lrp4, Wnt3a, Lgr5, Wnt5a, Rhoa, Apc, Ctnnb1, pcp
